Dithiothreitol
Homo sapiens, Comparative Toxicogenomics Database, MeSH D004229

Dithiothreitol results in increased expression of mRNA:
- ATF3, CCNG2, DDIT3, GADD45A (PMID 17332266)
- ATF4 (PMID 27226639)
- FGF21 (PMID 23123503)
- HSPA5 (PMID 15710169)
- INHBE (PMID 22935518)
- PPARGC1A (PMID 23056435)
- SOD2 (PMID 7476933)

Dithiothreitol results in increased activity of protein:
- ALAD (PMID 2061546)
- F3 (PMID 17726162)
- HSD11B2 (PMID 36878351)
- HSD3B1 (PMID 36965607)
- NAT1 (PMID 22835378)
- PAPSS1 (PMID 15065880)
- RELA (PMID 7491977)
- TRPC5 (PMID 21984481)

Dithiothreitol results in increased expression of protein:
- CALU, HSPA5, PDCD6IP, PLOD3, RCN2 (PMID 21692457)
- ERN1 (PMID 25321315)

Dithiothreitol results in increased reduction of protein:
- MSRB2, MSRB3 (PMID 16735467)
- AS3MT (PMID 25349987)

Dithiothreitol results in increased phosphorylation of protein:
- EIF2AK3 (PMID 25321315)
- EIF2S1 (PMID 34244458)

Dithiothreitol results in decreased expression of mRNA:
- CCND1 (PMID 17332266)

Dithiothreitol metabolite results in increased expression of protein:
- HSPA5 (PMID 17416481)

Dithiothreitol affects the folding of protein:
- SOD1 (PMID 26694608)

Dithiothreitol results in increased splicing of mRNA:
- XBP1 (PMID 34244458)

Interactions in context:
- Dithiothreitol inhibits the reaction [sodium arsenite results in increased phosphorylation of AKT1 protein] (PMID 12614848)
- Cadmium affects the reaction [[Zinc co-treated with Dithiothreitol] inhibits the reaction [Lead results in decreased activity of ALAD protein]] (PMID 21910133)
- lead nitrate inhibits the reaction [Dithiothreitol results in increased activity of ALAD protein] (PMID 2061546)
- lead nitrate inhibits the reaction [zinc chloride promotes the reaction [Dithiothreitol results in increased activity of ALAD protein]] (PMID 2061546)
- triethyllead acetate inhibits the reaction [Dithiothreitol results in increased activity of ALAD protein] (PMID 2061546)
- triethyllead acetate inhibits the reaction [zinc chloride promotes the reaction [Dithiothreitol results in increased activity of ALAD protein]] (PMID 2061546)
- zinc chloride promotes the reaction [Dithiothreitol results in increased activity of ALAD protein] (PMID 2061546)
- [Zinc co-treated with Dithiothreitol] inhibits the reaction [Lead results in decreased activity of ALAD protein] (PMID 21910133)
- Dithiothreitol promotes the reaction [MAPK1 protein binds to APEX1 protein] (PMID 23370007)
- Dithiothreitol promotes the reaction [AS3MT protein binds to and results in increased methylation of arsenite] (PMID 25349987)
- Dithiothreitol inhibits the reaction [Ethylmaleimide results in increased glutathionylation of ATP7A protein] (PMID 20566629)
- Dithiothreitol inhibits the reaction [Arsenic Trioxide results in increased expression of BCL2 protein] (PMID 18022205)
- [Dithiothreitol co-treated with Peroxynitrous Acid] results in increased metabolism of CASP3 protein (PMID 9441900)
- Dithiothreitol inhibits the reaction [Arsenic Trioxide results in increased activity of CASP3 protein] (PMID 10673743)
- Dithiothreitol inhibits the reaction [chelerythrine results in increased cleavage of CASP3 protein] (PMID 26124276)
- Dithiothreitol inhibits the reaction [Nitric Oxide results in decreased activity of CASP3 protein] (PMID 9388267)
- Dithiothreitol inhibits the reaction [[NOS2 protein results in increased abundance of Nitric Oxide] inhibits the reaction [Lipopolysaccharides results in increased activity of CASP3 protein]] (PMID 9755104)
- Dithiothreitol inhibits the reaction [[NOS2 protein results in increased abundance of Nitric Oxide] which results in decreased activity of CASP3 protein] (PMID 9706149)
- Dithiothreitol inhibits the reaction [[NOS2 protein results in increased abundance of Nitric Oxide] which results in increased metabolism of CASP3 protein] (PMID 9706149)
- Dithiothreitol promotes the reaction [1-(N-(3-ammoniopropyl)-N-(n-propyl)amino)diazen-1-ium-1,2-diolate results in increased metabolism of CASP3 protein] (PMID 9441900)
- CAT protein inhibits the reaction [[9,10-phenanthrenequinone co-treated with Dithiothreitol] results in decreased activity of and results in increased oxidation of PTPN1 protein] (PMID 32493877)
- CAT protein inhibits the reaction [Dithiothreitol results in increased abundance of Hydrogen Peroxide] (PMID 7491977)
- Dithiothreitol inhibits the reaction [S-Nitrosoglutathione inhibits the reaction [CBR1 protein results in increased reduction of S-Nitrosoglutathione]] (PMID 21256830)
- Dithiothreitol inhibits the reaction [4-cresol sulfate results in decreased expression of CDH1 protein] (PMID 31873818)
- Dithiothreitol inhibits the reaction [Glutathione results in decreased activity of CFTR protein] (PMID 15657297)
- Dithiothreitol inhibits the reaction [1-nitropyrene results in increased degradation of CYP1A1 protein] (PMID 16280210)
- indolo(3,2-b)carbazole inhibits the reaction [Dithiothreitol results in increased expression of DDIT3 mRNA] (PMID 27226639)
- [Dithiothreitol co-treated with toxoflavin] results in decreased activity of ERN1 protein (PMID 35840659)
- Dithiothreitol promotes the reaction [toxoflavin results in decreased activity of ERN1 protein] (PMID 35840659)
- [toxoflavin co-treated with Dithiothreitol] results in increased oxidation of ERN1 protein (PMID 35840659)
- Fulvestrant inhibits the reaction [Dithiothreitol results in increased activity of ESR1 protein] (PMID 22403704)
- Tamoxifen inhibits the reaction [Dithiothreitol results in increased activity of ESR1 protein] (PMID 22403704)
- indolo(3,2-b)carbazole inhibits the reaction [Dithiothreitol results in increased expression of FGF21 mRNA] (PMID 27226639)
- Dithiothreitol inhibits the reaction [15-deoxy-delta(12,14)-prostaglandin J2 results in increased expression of HIF1A protein] (PMID 17658243)
- Dithiothreitol inhibits the reaction [Tetradecanoylphorbol Acetate results in increased expression of HIF1A protein alternative form] (PMID 14695184)
- Dithiothreitol inhibits the reaction [diallyl trisulfide results in increased expression of HMOX1 protein] (PMID 24489685)
- Dithiothreitol inhibits the reaction [perfluorodecanoic acid results in decreased activity of HSD11B2 protein] (PMID 36878351)
- Dithiothreitol inhibits the reaction [Thiram results in decreased activity of HSD11B2 protein] (PMID 12901862)
- Dithiothreitol inhibits the reaction [Ziram results in decreased activity of HSD11B2 protein] (PMID 26859423)
- perfluorodecanoic acid inhibits the reaction [Dithiothreitol results in increased activity of HSD11B2 protein] (PMID 36878351)
- Dithiothreitol inhibits the reaction [Chloranil results in decreased activity of HSD3B1 protein] (PMID 38555059)
- Dithiothreitol inhibits the reaction [Thiram results in decreased activity of HSD3B1 protein] (PMID 36965607)
- Dactinomycin inhibits the reaction [Dithiothreitol results in increased expression of HSP90B1 mRNA] (PMID 34244458)
- Dithiothreitol results in increased expression of and affects the localization of HSP90B1 mRNA (PMID 34244458)
- Dithiothreitol inhibits the reaction [3,3',4,5'-tetrahydroxystilbene inhibits the reaction [Tetradecanoylphorbol Acetate results in increased activity of IKBKB protein]] (PMID 20584749)
- [Dithiothreitol co-treated with IL1A protein] results in increased expression of SOD2 protein (PMID 7476933)
- Dithiothreitol promotes the reaction [IL1A protein results in increased expression of SOD2 mRNA] (PMID 7476933)
- Dithiothreitol inhibits the reaction [nitroaspirin inhibits the reaction [[lipopolysaccharide, Escherichia coli O111 B4 co-treated with IL1B protein] results in increased activity of [NFKB1 protein binds to NFKB1 protein]]] (PMID 14762100)
- Dithiothreitol inhibits the reaction [Thiazoles analog inhibits the reaction [IL5 protein binds to IL5RA protein]] (PMID 7957178)
- Dithiothreitol inhibits the reaction [cupric chloride results in decreased activity of KIF5A protein] (PMID 24853401)
- Dithiothreitol inhibits the reaction [NCX 4040 inhibits the reaction [TXN1 protein binds to MAP3K5 protein]] (PMID 18922898)
- Dithiothreitol inhibits the reaction [Hydrogen Peroxide results in decreased activity of MAPK1 protein] (PMID 23370007)
- Dithiothreitol inhibits the reaction [Sodium Selenite results in decreased activity of MAPK8 protein] (PMID 10644709)
- Dithiothreitol inhibits the reaction [4-cresol sulfate results in increased phosphorylation of MYLK protein] (PMID 31873818)
- Dithiothreitol inhibits the reaction [Hydrogen Peroxide results in decreased activity of NAT1 protein] (PMID 22835378)
- Dithiothreitol inhibits the reaction [diallyl trisulfide affects the localization of NFE2L2 protein] (PMID 24489685)
- Dithiothreitol inhibits the reaction [Curcumin inhibits the reaction [TNF protein results in increased activity of NFKB1 protein]] (PMID 16219905)
- Dithiothreitol inhibits the reaction [ent-1,3,6,11-tetrahydroxykaur-16-ene-15-one 3,11-diacetate results in increased activity of NFKBIA protein] (PMID 19509257)
- Dithiothreitol inhibits the reaction [diallyl trisulfide results in increased expression of NQO1 protein] (PMID 24489685)
- Dithiothreitol inhibits the reaction [arsenite inhibits the reaction [Dexamethasone binds to NR3C1 protein]] (PMID 2298732)
- Dithiothreitol inhibits the reaction [Thiram inhibits the reaction [Dexamethasone binds to NR3C1 protein]] (PMID 16857225)
- Dithiothreitol inhibits the reaction [Hydrogen Peroxide inhibits the reaction [Magnesium Chloride results in increased activity of NUDT9 protein]] (PMID 16860484)
- Dithiothreitol inhibits the reaction [Hydrogen Peroxide inhibits the reaction [Magnesium results in increased activity of NUDT9 protein]] (PMID 16860484)
- Dithiothreitol inhibits the reaction [Hydrogen Peroxide promotes the reaction [manganese chloride results in increased activity of NUDT9 protein]] (PMID 16860484)
- Dithiothreitol inhibits the reaction [Hydrogen Peroxide promotes the reaction [Manganese results in increased activity of NUDT9 protein]] (PMID 16860484)
- Dithiothreitol inhibits the reaction [Arsenic Trioxide results in increased cleavage of PARP1 protein] (PMID 18022205)
- Dithiothreitol inhibits the reaction [withaferin A results in increased cleavage of PARP1 protein] (PMID 20438634)
- Dithiothreitol inhibits the reaction [3,3',4,5'-tetrahydroxystilbene inhibits the reaction [Tetradecanoylphorbol Acetate results in increased expression of PTGS2 protein]] (PMID 20584749)
- Dithiothreitol affects the reaction [4-cresol sulfate affects the localization of PTK2 protein] (PMID 31873818)
- [9,10-phenanthrenequinone co-treated with Dithiothreitol] results in decreased activity of and results in increased oxidation of PTPN1 protein (PMID 32493877)
- Dithiothreitol inhibits the reaction [cinnamaldehyde results in increased glutathionylation of RELA protein] (PMID 20351055)
- Dithiothreitol inhibits the reaction [Curcumin inhibits the reaction [TNF protein results in increased activity of RELA protein]] (PMID 16219905)
- Dithiothreitol inhibits the reaction [Copper promotes the reaction [S100A2 protein binds to S100A2 protein]] (PMID 21924240)
- Dithiothreitol inhibits the reaction [S100A2 protein binds to S100A2 protein] (PMID 21924240)
- Dithiothreitol inhibits the reaction [Copper promotes the reaction [S100A4 protein binds to S100A4 protein]] (PMID 21924240)
- Dithiothreitol inhibits the reaction [SLC16A1 protein results in increased uptake of Lactic Acid] (PMID 15804185)
- Dithiothreitol inhibits the reaction [4-cresol sulfate results in increased expression of SNAI1 protein] (PMID 31873818)
- Dithiothreitol inhibits the reaction [4-cresol sulfate results in increased expression of SNAI2 protein] (PMID 31873818)
- Dithiothreitol results in increased reduction of and results in decreased activity of SOD1 protein (PMID 22867017)
- [Dithiothreitol results in increased reduction of SOD1 protein] promotes the reaction [Hydrogen Peroxide results in increased oxidation of SOD1 protein modified form] (PMID 22867017)
- [Dithiothreitol results in increased reduction of SOD1 protein] which results in increased susceptibility to Hydrogen Peroxide (PMID 22867017)
- Zinc promotes the reaction [Dithiothreitol affects the folding of SOD1 protein] (PMID 26694608)
- [Dithiothreitol co-treated with TNF protein] results in increased expression of SOD2 protein (PMID 7476933)
- Dithiothreitol promotes the reaction [TNF protein results in increased expression of SOD2 mRNA] (PMID 7476933)
- TNF protein promotes the reaction [Dithiothreitol results in increased expression of SOD2 mRNA] (PMID 7476933)
- Dithiothreitol inhibits the reaction [Cannabidiol metabolite inhibits the reaction [TOP2A protein results in increased hydrolysis of Adenosine Triphosphate]] (PMID 29272108)
- Dithiothreitol inhibits the reaction [[Cadmium Chloride results in decreased activity of TP53 protein] inhibits the reaction [TP53 protein binds to TP53 gene]] (PMID 25446071, 25446071)
- Dithiothreitol inhibits the reaction [Glutathione Disulfide results in increased glutathionylation of TP53 protein] (PMID 17555331)
- Dithiothreitol inhibits the reaction [Glutathione results in increased glutathionylation of TP53 protein] (PMID 17555331)
- Dithiothreitol inhibits the reaction [hydroquinone results in increased activity of TRPA1 protein] (PMID 28790335)
- Dithiothreitol inhibits the reaction [[hydroquinone results in increased activity of TRPA1 protein] which results in increased import of Calcium] (PMID 28790335)
- Dithiothreitol inhibits the reaction [Mercuric Chloride results in increased activity of TRPC5 protein] (PMID 21984481)
- Dithiothreitol inhibits the reaction [Hydrogen Peroxide results in increased expression of TRPM4 protein] (PMID 28214884)
- Dithiothreitol inhibits the reaction [4-cresol sulfate results in increased expression of VIM protein] (PMID 31873818)

Effects on cell and tissue processes:
- Dithiothreitol inhibits the reaction [1-(2-cyano-3,12-dioxooleana-1,9-dien-28-oyl) imidazole results in increased apoptotic process], in Cell Line, Tumor, Pancreas (PMID 16118208)
- Dithiothreitol inhibits the reaction [Arsenic Trioxide results in increased apoptotic process], in Blood, Cell Line, Tumor (PMID 11779429)
- Dithiothreitol inhibits the reaction [Arsenic Trioxide results in increased apoptotic process], in Myeloid Cells, Cell Line, Tumor (PMID 11783079)
- Dithiothreitol results in decreased benzoate transport, in Caco-2 Cells (PMID 8140053)
- [Dithiothreitol results in decreased benzoate transport] which results in decreased uptake of Benzoic Acid, in Caco-2 Cells (PMID 8140053)
- Dithiothreitol inhibits the reaction [3-aminopyridine-2-carboxaldehyde thiosemicarbazone results in increased cell death], in MCF-7 Cells (PMID 25130544)
- Dithiothreitol inhibits the reaction [Arsenic Trioxide results in increased cell death], in Hepatocytes, Cell Line, Tumor (PMID 18022205)
- Dithiothreitol inhibits the reaction [di-2-pyridylketone-4,4-dimethyl-3-thiosemicarbazone results in increased cell death], in MCF-7 Cells (PMID 25130544)
- Dithiothreitol inhibits the reaction [2-(4-aminophenyl)-1,3,2-dithiarsinane analog results in decreased cell growth], in HL-60 Cells (PMID 29150332)
- Dithiothreitol inhibits the reaction [3-aminopyridine-2-carboxaldehyde thiosemicarbazone results in decreased cell population proliferation], in HL-60 Cells (PMID 25130544)
- Dithiothreitol inhibits the reaction [Arsenic Trioxide analog results in decreased cell population proliferation], in Bone Marrow, Fibroblasts, Cell Line, Tumor (PMID 19468689)
- Dithiothreitol inhibits the reaction [di-2-pyridylketone-4,4-dimethyl-3-thiosemicarbazone results in decreased cell population proliferation], in HL-60 Cells (PMID 25130544)
- Dithiothreitol inhibits the reaction [S-dimethylaminoarsino-thiosuccinic acid analog results in decreased cell population proliferation], in Bone Marrow, Fibroblasts, Cell Line, Tumor (PMID 19468689)
- Dithiothreitol inhibits the reaction [[1,2-dihydroxynaphthalene affects the activity of TOP2A protein] which results in increased cellular response to DNA damage stimulus] (PMID 33760604)
- Dithiothreitol inhibits the reaction [[1,2-dihydroxynaphthalene affects the activity of TOP2B protein] which results in increased cellular response to DNA damage stimulus] (PMID 33760604)
- Dithiothreitol inhibits the reaction [[1,2-dihydroxynaphthalene results in increased DNA topoisomerase type II (double strand cut, ATP-hydrolyzing) activity] which results in increased cellular response to DNA damage stimulus] (PMID 33760604)
- Dithiothreitol inhibits the reaction [[1,2-naphthoquinone affects the activity of TOP2A protein] which results in increased cellular response to DNA damage stimulus] (PMID 33760604)
- Dithiothreitol inhibits the reaction [[1,2-naphthoquinone affects the activity of TOP2B protein] which results in increased cellular response to DNA damage stimulus] (PMID 33760604)
- Dithiothreitol inhibits the reaction [[1,2-naphthoquinone results in increased DNA topoisomerase type II (double strand cut, ATP-hydrolyzing) activity] which results in increased cellular response to DNA damage stimulus] (PMID 33760604)
- Dithiothreitol inhibits the reaction [[quinone affects the activity of TOP2A protein] which results in increased cellular response to DNA damage stimulus] (PMID 33760604)
- Dithiothreitol inhibits the reaction [[quinone affects the activity of TOP2B protein] which results in increased cellular response to DNA damage stimulus] (PMID 33760604)
- Dithiothreitol inhibits the reaction [[quinone results in increased DNA topoisomerase type II (double strand cut, ATP-hydrolyzing) activity] which results in increased cellular response to DNA damage stimulus] (PMID 33760604)
- Dithiothreitol results in increased cellular response to unfolded protein, in HeLa Cells (PMID 34244458)
- [Dithiothreitol results in increased cellular response to unfolded protein] which results in increased expression of HSP90B1 mRNA, in HeLa Cells (PMID 34244458)
- [Dithiothreitol results in increased cellular response to unfolded protein] which results in increased expression of HSPA5 mRNA, in HeLa Cells (PMID 34244458)
- Dithiothreitol inhibits the reaction [Cannabidiol metabolite inhibits the reaction [TOP2A protein results in increased DNA topological change]], in Eukaryotic Cells (PMID 29272108)
- Dithiothreitol inhibits the reaction [[4-cresol sulfate affects hydrogen peroxide metabolic process] which results in increased abundance of Hydrogen Peroxide], in Urinary Bladder, Cell Line, Tumor, Intracellular Space (PMID 31873818)
- Dithiothreitol results in increased lipid droplet formation, in Liver, Cell Line, Tumor (PMID 30547786)
- Dithiothreitol inhibits the reaction [Arsenic Trioxide affects mitochondrial depolarization], in Hepatocytes, Cell Line, Tumor (PMID 18022205)
- Dithiothreitol results in increased negative regulation of cell population proliferation, in Mammary Glands, Human, Cell Line, Tumor (PMID 30396169)
- Dithiothreitol results in increased negative regulation of monooxygenase activity, in Microsomes, Liver (PMID 28726718)
- [Dithiothreitol results in increased negative regulation of monooxygenase activity] which results in decreased oxidation of Dextromethorphan, in Microsomes, Liver (PMID 28726718)
- [[Dithiothreitol results in increased negative regulation of monooxygenase activity] which results in decreased oxidation of Dextromethorphan] which results in decreased chemical synthesis of Dextrorphan, in Microsomes, Liver (PMID 28726718)
- [Dithiothreitol results in increased negative regulation of monooxygenase activity] which results in decreased oxidation of Mephenytoin, in Microsomes, Liver (PMID 28726718)
- [[Dithiothreitol results in increased negative regulation of monooxygenase activity] which results in decreased oxidation of Mephenytoin] which results in decreased chemical synthesis of 4-hydroxymephenytoin, in Microsomes, Liver (PMID 28726718)
- [Dithiothreitol results in increased negative regulation of monooxygenase activity] which results in decreased oxidation of Midazolam, in Microsomes, Liver (PMID 28726718)
- [[Dithiothreitol results in increased negative regulation of monooxygenase activity] which results in decreased oxidation of Midazolam] which results in decreased chemical synthesis of 1-hydroxymethylmidazolam, in Microsomes, Liver (PMID 28726718)
- [Dithiothreitol results in increased negative regulation of monooxygenase activity] which results in decreased oxidation of Tacrine, in Microsomes, Liver (PMID 28726718)
- [Dithiothreitol results in increased negative regulation of monooxygenase activity] which results in decreased oxidation of Testosterone, in Microsomes, Liver (PMID 28726718)
- [[Dithiothreitol results in increased negative regulation of monooxygenase activity] which results in decreased oxidation of Testosterone] which results in decreased chemical synthesis of 6 beta-hydroxytestosterone, in Microsomes, Liver (PMID 28726718)
- [Dithiothreitol results in increased negative regulation of monooxygenase activity] which results in decreased oxidation of Warfarin, in Microsomes, Liver (PMID 28726718)
- [[Dithiothreitol results in increased negative regulation of monooxygenase activity] which results in decreased oxidation of Warfarin] which results in decreased chemical synthesis of 7-hydroxywarfarin, in Microsomes, Liver (PMID 28726718)
- Dithiothreitol inhibits the reaction [ent-1,3,6,11-tetrahydroxykaur-16-ene-15-one 3,11-diacetate results in increased negative regulation of NIK/NF-kappaB signaling], in Colon, Cell Line, Tumor (PMID 19509257)
- [Dithiothreitol co-treated with chelerythrine] results in increased nuclear fragmentation involved in apoptotic nuclear change, in Neural Stem Cells, Cell Line, Tumor (PMID 26124276)
- Dithiothreitol results in decreased polysome binding, in HeLa Cells (PMID 34244458)
- [Dithiothreitol results in decreased polysome binding] which affects translation initiation complex, in HeLa Cells (PMID 34244458)
- Dithiothreitol inhibits the reaction [Cadmium Chloride results in decreased positive regulation of ATPase-coupled calcium transmembrane transporter activity] (PMID 28721440)
- Dithiothreitol results in decreased positive regulation of cell population proliferation, in Lung, Cell Line, Tumor (PMID 7491977)
- Dithiothreitol inhibits the reaction [chelerythrine results in increased positive regulation of cysteine-type endopeptidase activity involved in execution phase of apoptosis], in Neural Stem Cells, Cell Line, Tumor (PMID 26124276)
- [[Dithiothreitol results in increased positive regulation of monooxygenase activity] which results in increased oxidation of Tacrine] which results in increased chemical synthesis of velnacrine, in Microsomes, Liver (PMID 28726718)
- Dithiothreitol inhibits the reaction [chelerythrine results in increased positive regulation of necrotic cell death], in Neural Stem Cells, Cell Line, Tumor (PMID 26124276)
- Dithiothreitol metabolite inhibits the reaction [IL1A protein results in increased positive regulation of NF-kappaB transcription factor activity], in Lung, Cell Line, Tumor (PMID 7476933)
- Dithiothreitol metabolite inhibits the reaction [TNF protein results in increased positive regulation of NF-kappaB transcription factor activity], in Lung, Cell Line, Tumor (PMID 7476933)
- Dithiothreitol promotes the reaction [IL1A protein results in increased positive regulation of NF-kappaB transcription factor activity], in Lung, Cell Line, Tumor (PMID 7476933)
- Dithiothreitol promotes the reaction [TNF protein results in increased positive regulation of NF-kappaB transcription factor activity], in Lung, Cell Line, Tumor (PMID 7476933)
- Dithiothreitol results in decreased positive regulation of NF-kappaB transcription factor activity, in Lung, Cell Line, Tumor (PMID 7491977)
- Dithiothreitol results in increased positive regulation of response to endoplasmic reticulum stress, in Liver, Cell Line, Tumor (PMID 30547786)
- Dithiothreitol inhibits the reaction [9,10-phenanthrenequinone results in increased protein tyrosine phosphatase activity], in Skin, Cell Line, Tumor (PMID 32493877)
- Dithiothreitol inhibits the reaction [2-(4-aminophenyl)-1,3,2-dithiarsinane analog results in increased reactive oxygen species biosynthetic process], in HL-60 Cells (PMID 29150332)
- Dithiothreitol inhibits the reaction [[Aldosterone affects reactive oxygen species metabolic process] which results in increased abundance of Reactive Oxygen Species], in Human Umbilical Vein Endothelial Cells, Intracellular Space (PMID 28214884)
- Dithiothreitol inhibits the reaction [Arsenic Trioxide results in increased reactive oxygen species metabolic process], in Hepatocytes, Cell Line, Tumor (PMID 18022205)
- Dithiothreitol inhibits the reaction [[Hydrogen Peroxide affects reactive oxygen species metabolic process] which results in increased abundance of Reactive Oxygen Species], in Human Umbilical Vein Endothelial Cells, Intracellular Space (PMID 28214884)
- [toxoflavin co-treated with Dithiothreitol] results in increased reactive oxygen species metabolic process (PMID 35840659)
- [[toxoflavin co-treated with Dithiothreitol] results in increased reactive oxygen species metabolic process] which results in increased abundance of Reactive Oxygen Species (PMID 35840659)
- Dithiothreitol inhibits the reaction [1-(2-cyano-3,12-dioxooleana-1,9-dien-28-oyl) imidazole results in increased regulation of mitochondrial membrane potential], in Cell Line, Tumor, Pancreas (PMID 16118208)
- Dithiothreitol inhibits the reaction [Arsenic Trioxide results in decreased regulation of mitochondrial membrane potential], in Blood, Cell Line, Tumor (PMID 11779429)
- Dithiothreitol inhibits the reaction [Arsenic Trioxide results in decreased regulation of mitochondrial membrane potential], in Myeloid Cells, Cell Line, Tumor (PMID 11783079)
- Dithiothreitol inhibits the reaction [Arsenic Trioxide results in increased release of cytochrome c from mitochondria], in Hepatocytes, Cell Line, Tumor (PMID 18022205)
- Cycloheximide inhibits the reaction [[Dithiothreitol results in increased stress granule assembly] which affects the localization of PABPC1 protein], in HeLa Cells (PMID 34244458)
- Dactinomycin inhibits the reaction [[Dithiothreitol results in increased stress granule assembly] which affects the localization of CCN2 mRNA], in HeLa Cells (PMID 34244458)
- Dactinomycin inhibits the reaction [[Dithiothreitol results in increased stress granule assembly] which affects the localization of ELAVL1 protein], in HeLa Cells (PMID 34244458)
- Dactinomycin inhibits the reaction [[Dithiothreitol results in increased stress granule assembly] which affects the localization of G3BP1 protein], in HeLa Cells (PMID 34244458)
- Dactinomycin inhibits the reaction [[Dithiothreitol results in increased stress granule assembly] which affects the localization of HSP90B1 mRNA], in HeLa Cells (PMID 34244458)
- Dactinomycin inhibits the reaction [[Dithiothreitol results in increased stress granule assembly] which affects the localization of NCL mRNA], in HeLa Cells (PMID 34244458)
- Dactinomycin inhibits the reaction [[Dithiothreitol results in increased stress granule assembly] which affects the localization of PABPC1 protein], in HeLa Cells (PMID 34244458)
- Dithiothreitol results in increased stress granule assembly, in HeLa Cells (PMID 34244458)
- [Dithiothreitol results in increased stress granule assembly] which affects the localization of CCN2 mRNA, in HeLa Cells (PMID 34244458)
- [Dithiothreitol results in increased stress granule assembly] which affects the localization of ELAVL1 protein, in HeLa Cells (PMID 34244458)
- [Dithiothreitol results in increased stress granule assembly] which affects the localization of G3BP1 protein, in HeLa Cells (PMID 34244458)
- [Dithiothreitol results in increased stress granule assembly] which affects the localization of HSP90B1 mRNA, in HeLa Cells (PMID 34244458)
- [Dithiothreitol results in increased stress granule assembly] which affects the localization of NCL mRNA, in HeLa Cells (PMID 34244458)
- [Dithiothreitol results in increased stress granule assembly] which affects the localization of PABPC1 protein, in HeLa Cells (PMID 34244458)
- triptolide inhibits the reaction [[Dithiothreitol results in increased stress granule assembly] which affects the localization of CCN2 mRNA], in HeLa Cells (PMID 34244458)
- triptolide inhibits the reaction [[Dithiothreitol results in increased stress granule assembly] which affects the localization of HSP90B1 mRNA], in HeLa Cells (PMID 34244458)
- triptolide inhibits the reaction [[Dithiothreitol results in increased stress granule assembly] which affects the localization of NCL mRNA], in HeLa Cells (PMID 34244458)
- Dithiothreitol results in decreased translation, in HeLa Cells (PMID 34244458)
- [Dithiothreitol results in decreased translation] which results in increased phosphorylation of EIF2S1 protein, in HeLa Cells (PMID 34244458)
- Dithiothreitol inhibits the reaction [4-cresol sulfate results in increased unidimensional cell growth], in Urinary Bladder, Cell Line, Tumor (PMID 31873818)
- Dithiothreitol inhibits the reaction [[4-cresol sulfate results in increased unidimensional cell growth] which affects the localization of PTK2 protein], in Urinary Bladder, Cell Line, Tumor (PMID 31873818)
